Spermidine degradation in Erythroxylum novogranatense (Peruvian coca) (Erythroxylum coca var. novogranatense)

Class: Amine and polyamine degradation

Member: Spermidine flavin-dependent amine oxidase, gene AOF1, UniProt A0AAV8SNK8, EC 1.5.3.-
  Cofactors: FAD
  Location: Peroxisome
  Function: Oxidoreductase involved in early steps of the biosynthesis of tropane (e.g. cocaine) alkaloids natural products, acting as toxic repellents against herbivorous predators and exhibiting antispasmodic, stimulant, anticholinergic and psychoactive effects in medical use (By similarity). Catalyzes the conversion of N-methylspermidine to N-methylputrescine (By similarity).
  Evidence for the pathway: by similarity
